A KEGG ortholog group

Functional classification:
* KEGG Orthology (KO) > Brite Hierarchies > Protein families: genetic information processing > DNA repair and recombination proteins
* DNA repair and recombination proteins > Eukaryotic type > DSBR (double strand breaks repair) > HR (homologous recombination) > Other HR factors
* DNA repair and recombination proteins > Eukaryotic type > TLS (translesion DNA synthesis) factors > Other TLS factors

The ortholog described above: PCNA-interacting partner
KEGG ortholog K27412
Symbol: PARPBP

Genes in model organisms:
* Homo sapiens (human): PARPBP
* Mus musculus (house mouse): Parpbp
* Rattus norvegicus (rat): Parpbp
* Danio rerio (zebrafish): parpbp

References:
* Moldovan GL et al. Inhibition of homologous recombination by the PCNA-interacting protein PARI. Mol Cell 45:75-86 (2012) doi:10.1016/j.molcel.2011.11.010
